UBE2Q1 (ubiquitin-conjugating enzyme E2Q family member 1)
Signalling relations curated in SPIKE. Organism: Homo sapiens.

- Interacts with: EXOSC7 (Y2H) [PMID 19549727]; STUB1 [PMID 16275660]; RNF7 (Y2H) [PMID 19549727]; IRF2BPL (Y2H) [PMID 19690564]